Organism: Homo sapiens
EC: 3.1.11.-
Specific function: Does not seem to have NDK kinase activity. Confers protection from cell death by Bax and alters the cellular levels of several antioxidant enzymes including Gpx5. May play a role in spermiogenesis by increasing the ability of late-stage spermatids to eliminate reactive oxygen species (By similarity).

Reactions
reaction R00124 (experimental data)
reaction R00156 (experimental data)
reaction R00330 (experimental data)
reaction R00570 (experimental data)
reaction R00722 (experimental data)
reaction R01137 (experimental data)
reaction R01857 (experimental data)
reaction R02093 (experimental data)
reaction R02326 (experimental data)
reaction R02331 (experimental data)
reaction R03530 (experimental data)

Associated metabolites
Adenosine triphosphate; ADP; Uridine 5'-diphosphate; Uridine triphosphate; Guanosine diphosphate; Guanosine triphosphate; CDP; Cytidine triphosphate; IDP; Inosine triphosphate; dADP; Deoxyadenosine triphosphate; dGDP; dGTP; dTDP; Thymidine 5'-triphosphate; dCDP; dCTP; dUDP; Deoxyuridine triphosphate; dIDP; 2'-Deoxyinosine triphosphate

Pathways
Purine metabolism (map00230); Pyrimidine metabolism (map00240)

Gene Ontology
Biological process: spermatid development; CTP biosynthetic process; GTP biosynthetic process; UTP biosynthetic process; nucleoside metabolic process; multicellular organismal development; negative regulation of apoptotic process
Molecular function: nucleoside diphosphate kinase activity; ATP binding

Protein: Nucleoside diphosphate kinase homolog 5 (gene NME5, UniProt P56597, HMDBP11852); also called NDK-H 5, NDP kinase homolog 5, Inhibitor of p53-induced apoptosis-beta, Testis-specific nm23 homolog, nm23-H5, IPIA-beta